WDR25 (Homo sapiens): relations recorded in Comparative Toxicogenomics Database

WDR25 is affected by (-)-epigallocatechin 3-gallate [PMID 22079256]; 4,4'-sulfonyldiphenol [PMID 31601247]; Aflatoxin B2 alpha [PMID 30157460]; N(alpha)-methyl-L-tryptophan [PMID 31054353]; aflatoxin B1 [PMID 30157460]; benzo[e]pyrene [PMID 30157460]; bisphenol A [PMID 31601247]; cyclosporin A [PMID 20106945]; doxorubicin [PMID 29803840]; fulvestrant [PMID 31601247]; gallic acid [PMID 34408198]; methapyrilene [PMID 30157460]; paracetamol [PMID 26690555, 29067470, 33387578]; potassium chromate [PMID 22079256]; sodium arsenite [PMID 34032870]; sunitinib [PMID 31533062]; thapsigargin [PMID 22378314]; tunicamycin [PMID 22378314, 29453283]; valproic acid [PMID 25979313, 29154799].